# TAS2R3
Class: G protein-coupled receptor
Family: Taste 2 receptors
Genes: human TAS2R3

Ligands:
1. Approved drug: chloroquine (agonist; human; PMID 20022913)